Organism: Bacillus subtilis 168
Source: SubtiWiki

Genes in order:
1. valS (BSU_28090): valyl-tRNA synthetase
2. folC (BSU_28080): folyl-polyglutamate synthetase

Transcription termination/antitermination: T-box
Sigma factor: sigA

Operon: valS to folC operon
